# Omtriptolide sodium (USAN)
KEGG drug D06625

[Properties]
Formula: C24H27O9. Na
Exact mass: 482.1553
Mol weight: 482.45

[Efficacy]
Antineoplastic

[Targets]
DNA

[Class]
Antineoplastic
DG01677  Alkylating agent
DG01725  Epoxide

[Classification]
Drug groups > Antineoplastic > DG01677  Alkylating agent > DG01725  Epoxide

[Cross-references]
CAS: 195883-09-1
PubChem: 47208276
LigandBox: D06625
